# UDP-D-galactose + G00155 <=> UDP + G00156
KEGG reaction R05927

Equation
UDP-D-galactose + G00155 <=> UDP + G00156

Pathways
  Glycosaminoglycan biosynthesis - chondroitin sulfate / dermatan sulfate (map00532)
  Glycosaminoglycan biosynthesis - heparan sulfate / heparin (map00534)
  Metabolic pathways (map01100)

Modules
  Glycosaminoglycan biosynthesis, linkage tetrasaccharide (M00057)

Enzymes
  galactosylxylosylprotein 3-beta-galactosyltransferase (EC 2.4.1.134)

Orthologs
  galactosylxylosylprotein 3-beta-galactosyltransferase (B3GALT6, K00734): human B3GALT6

Cross-references
  RHEA: 11783
